MNXR185956: pyrimidine-5'-nucleotide nucleosidase

Reaction: Pyrimidine-ribonucleotides (MNXM1101004) + H2O (WATER) = alpha-D-ribofuranose 5-phosphate (MNXM1363910) + a pyrimidine nucleobase (MNXM79941)
Not balanced or not checked.
Compounds:
- Pyrimidine-ribonucleotides (MNXM1101004; seedM:cpd36322)
- H2O (WATER; mnx:WATER), H2O, charge 0, SMILES [H]O[H]
- alpha-D-ribofuranose 5-phosphate (MNXM1363910; chebi:18189), C5H11O8P, charge 0, SMILES O=P(O)(O)OC[C@H]1O[C@H](O)[C@H](O)[C@@H]1O
- a pyrimidine nucleobase (MNXM79941; chebi:26432), C4HN2*4, charge 0, SMILES [*]C1=NC(=[*])NC([*])=C1[*]
EC numbers: 3.2.2.10 (pyrimidine-5'-nucleotide nucleosidase)

The same reaction in each source database:
- ModelSEED rxn44827: H2O + Pyrimidine-ribonucleotides = ribose-5-phosphate + Pyrimidine-Bases
